L-arginine biosynthesis in Shewanella piezotolerans (strain WP3 / JCM 13877)

Class: Amino-acid biosynthesis

Regulator: Arginine repressor, gene argR (swp_4101), UniProt B8CSY8
  Location: Cytoplasm
  Function: Regulates arginine biosynthesis genes.

Sub-pathway: L-arginine from L-ornithine and carbamoyl phosphate
Step 2 of 3: Argininosuccinate synthase, gene argG (swp_2058), UniProt B8CNI0, EC 6.3.4.5
  L-citrulline + L-aspartate + ATP = 2-(N(omega)-L-arginino)succinate + AMP + diphosphate + H(+) [RHEA:10932]
  Location: Cytoplasm
  Evidence for the pathway: by sequence model
Step 3 of 3: Argininosuccinate lyase, gene argH (swp_2059), UniProt B8CNI1, EC 4.3.2.1
  2-(N(omega)-L-arginino)succinate = fumarate + L-arginine [RHEA:24020]
  Location: Cytoplasm
  Evidence for the pathway: by sequence model

Sub-pathway: N(2)-acetyl-L-ornithine from L-glutamate
Step 3 of 4: N-acetyl-gamma-glutamyl-phosphate reductase, gene argC (swp_2055), UniProt B8CNH7, EC 1.2.1.38
  N-acetyl-L-glutamate 5-semialdehyde + phosphate + NADP(+) = N-acetyl-L-glutamyl 5-phosphate + NADPH + H(+) [RHEA:21588]
  Location: Cytoplasm
  Function: Catalyzes the NADPH-dependent reduction of N-acetyl-5-glutamyl phosphate to yield N-acetyl-L-glutamate 5-semialdehyde.
  Evidence for the pathway: by sequence model
